Curated chemical-gene interactions, Comparative Toxicogenomics Database
Organism: Homo sapiens

Interactions in context:
- [the compound co-treated with Pyrones] results in decreased susceptibility to TNF protein (PMID 21296074)

Compound: 6-methoxycomaparvin (MeSH C527616)
